Toll-like receptor signaling pathway
Toll-like receptors are potential therapeutic targets in rheumatoid arthritis. Siamak Sandoghchian Shotorbani, et al. World J Biol Chem. 2011 Jul 26;2(7):167-172. PMC3158866, F1

The Toll-like receptor signaling pathway. The ligands of Toll-like receptors, their signaling adaptors and downstream mediators are depicted. LPS: Lipopolysaccharide; HSP: Heat shock protein; TLR: Toll-like receptor; IRAK: Interleukin-1 receptor-associated kinase.

Possible Homo sapiens genes, matched automatically to the figure's text: HMGB1, TLR5, TLR1, TLR2, TLR6, TLR4, TLR3, TLR9, TIRAP, MYD88, TRAF6, IRAK4, TRAF3, IRF3, IRF7
